EC 2.3.1.179: beta-ketoacyl-[acyl-carrier-protein] synthase II

Reaction catalysed:
- (9Z)-hexadecenoyl-[ACP] + malonyl-[ACP] + H(+) = 3-oxo-(11Z)-octadecenoyl-[ACP] + holo-[ACP] + CO2
Other names: 3-oxoacyl-acyl carrier protein synthase I; beta-ketoacyl-ACP synthase II; KASII; KAS II
Comments:
- Involved in the dissociated (or type II) fatty acid biosynthesis system that occurs in plants and bacteria.
- While the substrate specificity of this enzyme is very similar to that of EC 2.3.1.41, it differs in that palmitoleoyl-ACP is not a good substrate of EC 2.3.1.41 but is an excellent substrate of this enzyme.
- The fatty-acid composition of Escherichia coli changes as a function of growth temperature, with the proportion of unsaturated fatty acids increasing with lower growth temperature.
- Controls the temperature-dependent regulation of fatty-acid composition, with mutants lacking this acivity being deficient in the elongation of palmitoleate to cis-vaccenate at low temperatures.
Class: Transferases (EC 2.-.-.-) > Acyltransferases (EC 2.3.-.-) > Transferring groups other than amino-acyl groups (EC 2.3.1.-)
Rhea reactions: (9Z)-hexadecenoyl-[ACP] + malonyl-[ACP] + H(+) = 3-oxo-(11Z)-octadecenoyl-[ACP] + holo-[ACP] + CO2 (RHEA:55040)
Pathways recorded on its proteins:
- Lipid metabolism; fatty acid biosynthesis (17)

Swiss-Prot proteins (17 in 17 organisms):
- Bacillus subtilis (strain 168): fabF (O34340)
- Coxiella burnetii (strain RSA 493 / Nine Mile phase I): fabF (Q83E37)
- Escherichia coli (strain K12): fabF (P0AAI5)
- Escherichia coli O157:H7: fabF (P0AAI7)
- Escherichia coli O6:H1 (strain CFT073 / ATCC 700928 / UPEC): fabF (P0AAI6)
- Rhizobium meliloti (strain 1021) (Ensifer meliloti) (Sinorhizobium meliloti): fabF (P56902)
- Shigella flexneri: fabF (P0AAI8)
- Staphylococcus aureus: fabF (Q5TKS0)
- Staphylococcus aureus (strain COL): fabF (Q5HHA1)
- Staphylococcus aureus (strain MRSA252): fabF (Q6GIA3)
- Staphylococcus aureus (strain MSSA476): fabF (Q6GAU2)
- Staphylococcus aureus (strain MW2): fabF (Q8NXE1)
- Staphylococcus aureus (strain Mu50 / ATCC 700699): fabF (Q99VA6)
- Staphylococcus aureus (strain N315): fabF (Q7A6F8)
- Synechocystis sp. (strain ATCC 27184 / PCC 6803 / Kazusa): fabF (P73283)
- Vibrio cholerae serotype O1 (strain ATCC 39315 / El Tor Inaba N16961): fabF (Q9KQH9)
- Vibrio harveyi (Beneckea harveyi): fabF (P55338)
